Pathway figure: Schematic model of novel inhibitors in Fas-associated death domain-Procaspase 8 interaction and Caspase 3 activation via Caspase 8
Paper: New avenue in the treatment of temporal lobe epilepsy by classical anti-epileptics: A hypothetical establishment of executioner Caspase 3 inactivation by molecular modeling. M. Vijey Aanandhi, et al. J Adv Pharm Technol Res. 2015 Apr-Jun;6(2):65-74. PMC4397621, F1
Automatic matches of the figure's words to Homo sapiens gene names (unchecked): TNF, TRADD, FADD

Caption: Schematic model of novel inhibitors in Fas-associated death domain-Procaspase 8 interaction and Caspase 3 activation via Caspase 8. Diagram shows a cell membrane bound death receptor tumor necrosis factor receptor activated by the binding of the ligand initiate the intrinsic apoptosis pathway. Activation of the pathway leads to the formation of death-inducing signaling complex, which initiate a cascade through Caspase 8
